EC 1.1.1.12: L-arabinitol 4-dehydrogenase (BRENDA) (part 1 of 2)
Synonyms: ADH, dehydrogenase, L-arabinitol, HjLAD, L-arabinitol dehydrogenase, L-arabitol dehydrogenase, LAD, Lad1, LADA, More, NAD(P)+-dependent arabitol dehydrogenase, pentitol-DPN dehydrogenase, XYL2
KEGG pathways: Fructose and mannose metabolism; Pentose and glucuronate interconversions
MetaCyc pathways: D-galactose degradation IV; L-arabinose degradation II
BRENDA pathways: degradation of sugar alcohols

Protein in Trichoderma reesei: anamorph: Trichoderma reesei [Seiboth 2003]; recombinant protein, expression in Escherichia coli [Pail 2004]; lad1 (Q96V44) [Kim 2010, Akel 2009, Tiwari 2010, Patel 2017]; lad1 (Q96V44) (i.e Trichoderma reesei) [Singh 2014, Tiwari 2014]
Natural substrates and products in Trichoderma reesei: L-arabinitol + NAD+ -> L-xylulose + NADH + H+ [Singh 2014, Tiwari 2014]; L-arabinitol + NAD+ <=> L-xylulose + NADH + H+ [Patel 2017]
Substrates and products in Trichoderma reesei: enzyme contributes to 30% of total xylitol dehydrogenase activity, enzyme can partially compensate for loss of xylitol dehydrogenase function [Seiboth 2003]; xylitol + NAD+ -> D-xylulose + NADH + H+ [Seiboth 2003]; D-allitol + NAD+ <=> D-psicose + NADH [Pail 2004]; D-arabino-3-hexulose + NADH <=> D-talitol + NAD+ [Pail 2004]; D-fructose + NADH + H+ <=> D-sorbitol + NAD+ [Pail 2004]; D-psicose + NADH -> D-allitol + NAD+ [Pail 2004]; D-sorbitol + NAD+ <=> D-fructose + NADH + H+ [Pail 2004]; D-sorbose + NADH -> D-gulitol + NAD+ [Pail 2004]; galactitol + NAD+ <=> L-xylo-3-hexulose + NADH [Pail 2004]; L-arabinitol + NAD+ -> ? + NADH [Pail 2004]; L-iditol + NAD+ <=> L-sorbose + NADH [Pail 2004]; L-mannitol + NAD+ <=> L-fructose + NADH [Pail 2004]; L-sorbitol + NAD+ -> ? + NADH [Pail 2004]; L-tagatose + NADH -> L-talitol + NAD+ [Pail 2004]; L-talitol + NAD+ <=> D-arabino-3-hexulose + NADH [Pail 2004]; L-xylo-3-hexulose + NADH <=> galactitol + NAD+ [Pail 2004]; L-arabinitol + NAD+ -> L-xylulose + NADH + H+ [Kim 2010]
Cofactors in Trichoderma reesei: no activity with NADP+ [Kim 2010]; NAD+ [Kim 2010, Singh 2014, Tiwari 2014, Patel 2017]; NAD+ (cofactor NAD+ binding domain involving residues Gly202, ILeu204, Gly205, Cys273, Arg229 and Val298, molecular docking studies) [Tiwari 2010]; NADH [Patel 2017]
Metals and ions in Trichoderma reesei: Zn2+ (catalytic Zn2+ binding domain involving residues Cys66, His91, Glu92 and Glu176, molecular docking studies) [Tiwari 2010]; Zn2+ (the Cys66, His91, Glu92, and Glu176 residues are involved in coordination of catalytic Zn2+ along with a water molecule) [Tiwari 2014]
KM in Trichoderma reesei: 4.5 mM for L-arabinitol (pH 8.6, 25°C) [Pail 2004]; 11.3 mM for D-allitol (pH 8.6, 25°C) [Pail 2004]; 19 mM for L-sorbitol (pH 8.6, 25°C) [Pail 2004]; 25 mM for D-talitol (pH 8.6, 25°C) [Pail 2004]; 28 mM for L-tagatose (pH 8.6, 25°C) [Pail 2004]; 37 mM for L-mannitol (pH 8.6, 25°C) [Pail 2004]; 46 mM for D-sorbitol (pH 8.6, 25°C) [Pail 2004]; 60 mM for galactitol (pH 8.6, 25°C) [Pail 2004]; 81 mM for D-psicose (pH 8.6, 25°C) [Pail 2004]; 81 mM for L-xylo-3-hexulose (pH 8.6, 25°C) [Pail 2004]; 96 mM for D-fructose (pH 8.6, 25°C) [Pail 2004]; 115 mM for D-sorbose (pH 8.6, 25°C) [Pail 2004]; 191 mM for L-Iditol (pH 8.6, 25°C) [Pail 2004]; 580 mM for D-arabino-3-hexulose (pH 8.6, 25°C) [Pail 2004]; 0.2 mM for NAD+ (pH 7.0, 22°C) [Kim 2010]; 18 mM for L-arabinitol (pH 7.0, 22°C) [Kim 2010]; 0.2 mM for NAD+ (pH 9.5, 25°C) [Tiwari 2014]; 0.2 mM for NAD+ (pH 7.0, 25°C) [Tiwari 2014]; 0.5 mM for NAD+ (pH 8.0, 25°C) [Tiwari 2014]; 14.5 mM for L-arabinitol (pH 9.5, 25°C) [Tiwari 2014]; 17.2 mM for L-arabinitol (pH 8.0, 25°C) [Tiwari 2014]; 18.2 mM for L-arabinitol (pH 7.0, 25°C) [Tiwari 2014]; 18 mM for L-arabinitol (pH 8.0, 25°C, free recombinant enzyme) [Patel 2017]; 21.3 mM for L-arabinitol (pH 8.0, 25°C, immobilzed recombinant enzyme in nanoflowers) [Patel 2017]
kcat in Trichoderma reesei: 5.76 s-1 for L-arabinitol (pH 7.0, 22°C) [Kim 2010]; 7.26 s-1 for NAD+ (pH 7.0, 22°C) [Kim 2010]; 16 s-1 for L-arabinitol (pH 7.0, 25°C) [Tiwari 2014]; 29.3 s-1 for L-arabinitol (pH 8.0, 25°C) [Tiwari 2014]; 70 s-1 for L-arabinitol (pH 9.5, 25°C) [Tiwari 2014]
kcat/KM in Trichoderma reesei: 0.32 mM-1 s-1 for L-arabinitol (pH 7.0, 22°C) [Kim 2010]; 44.8 mM-1 s-1 for NAD+ (pH 7.0, 22°C) [Kim 2010]; 0.88 mM-1 s-1 for L-arabinitol (pH 7.0, 25°C) [Tiwari 2014]; 1.7 mM-1 s-1 for L-arabinitol (pH 8.0, 25°C) [Tiwari 2014]; 4.83 mM-1 s-1 for L-arabinitol (pH 9.5, 25°C) [Tiwari 2014]
Specific activity in Trichoderma reesei: 8.7 µmol/min/mg (pH 7.0, 22°C) [Kim 2010]; 24 µmol/min/mg (purified recombinant His-tagged enzyme, pH 7.0, 25°C) [Tiwari 2014]; 44 µmol/min/mg (purified recombinant His-tagged enzyme, pH 8.0, 25°C) [Tiwari 2014]; 105 µmol/min/mg (purified recombinant His-tagged enzyme, pH 9.5, 25°C) [Tiwari 2014]
Function in Trichoderma reesei: physiological function (induction of gene expression of the alpha-L-arabinofuranosidase encoding genes abf1, abf2, and abf3 and also bxl1, which encodes a beta-xylosidase with a separate alpha-L-arabinofuranosidase domain and activity, by L-arabinitol is strongly enhanced in a DELTAlad1 strain lacking L-arabinitol dehydrogenase activity and severely impaired in an aldose reductase DELTAxyl1 strain, suggesting a cross talk between L-arabinitol and the aldose reductase XYL1 in alpha-L-arabinofuranosidase gene expression) [Akel 2009]; three-dimensional structure homology modelling, overview [Singh 2014]; homology modeling and docking of L-arabinitol in the substrate-binding pocket of HjLAD suggesting routes of hydride transfer, where the key amino acid residues comprise the core region, molecular dynamics, overview [Tiwari 2014]
Localisation in Trichoderma reesei: soluble [Singh 2014]
Variants in Trichoderma reesei: gene disruption mutant, almost unable to grow on L-arabinose, extremely weak growth on L-arabinitol, D-talitol, galactitol [Pail 2004]; D224S/I225R (significantly altered cofactor specificity from NAD+ to NADP+) [Kim 2010]; H91A (site-directed mutagenesis, catalytically inactive mutant) [Tiwari 2014]; all tested wild-type and mutant enzymes have a similar secondary structure and the global folding of mutant and wild-type HjLAD is similar [Tiwari 2014]; preparation of a metal-protein hybrid nanoflower system for efficient immobilization of the recombinant enzyme L-arabinitol 4-dehydrogenase from Hypocrea jecorina (HjLAD). Synthesis of enzyme-Cu(PO4)2 x 3H2O hybrid nanoflowers and encapsulation of His-tagged enzyme, FESEM images, overview. Compared with the free enzyme, the synthesized hybrid nanoflower exhibit enhanced enzymatic activity of 246% for HjLAD. The immobilized enzyme retains high catalytic activity and shows improved he tolerance towards pH and temperature changes. Synthesized nanoflowers also retain high storage stability and reusability. In addition, the immobilized enzyme exhibits significantly enhanced L-xylulose production under cofactor regeneration conditions compared to the free enzyme combination [Patel 2017]
Subunits in Trichoderma reesei: three-dimensional structure homology modelling, overview [Singh 2014]; x * 40000, SDS-PAGE [Tiwari 2014]; homology modeling and docking of L-arabinitol in the substrate-binding pocket of HjLAD, molecular dynamics, overview [Tiwari 2014]
Molecular weight in Trichoderma reesei: 40000 Da (x * 40000, SDS-PAGE) [Tiwari 2014]
pH optimum in Trichoderma reesei: 9.5 (assay at) [Singh 2014]; 9.5 [Tiwari 2014]; 8-9.5 (oxidation of L-arabinitol with NAD+, recombinant enzyme, assay at) [Patel 2017]
pH range in Trichoderma reesei: 6-10 (activity range of both free and immobilized enzymes) [Singh 2014]; 7-9.5 (pH-profile, overview) [Tiwari 2014]; 6.5-10 (activity range, immobilized recombinant enzyme in nanoflowers, profile overview) [Patel 2017]; 7-10 (activity range, free recombinant enzyme, profile overview) [Patel 2017]
Temperature optimum in Trichoderma reesei: 45 °C [Kim 2010]; 65 °C (both free and immobilized enzyme HjLAD) [Singh 2014]; 25 °C (assay at) [Tiwari 2014]; 25 °C (recombinant enzyme) [Patel 2017]
Temperature range in Trichoderma reesei: 25-70 °C (activity range of both free and immobilized enzymes) [Singh 2014]; 25-70 °C (activity range, free recombinant enzyme and immobilized recombinant enzyme in nanoflowers, profile overview) [Patel 2017]
Thermal stability in Trichoderma reesei: 25 °C (half-life of free enzyme is 190 min, of immobilized enzyme 31.5 h) [Singh 2014]; 30 °C (half-life of free enzyme is 165 min, of immobilized enzyme 24.5 h) [Singh 2014]; 40 °C (half-life of free enzyme is 26 min, of immobilized enzyme 4.25 h) [Singh 2014]; 50 °C (half-life of free enzyme is 20 min, of immobilized enzyme 3.17 h) [Singh 2014]
Crystal structure in Trichoderma reesei: docking study with the substrate L-arabinitol, Zn2+ and NAD+ reveals a catalytic Zn2+ binding domain involving residues Cys66, His91, Glu92 and Glu176, and a cofactor NAD+ binding domain involving residues Gly202, ILeu204, Gly205, Cys273, Arg229 and Val298, with strong hydrogen bonding contacts with the substrate and cofactor [Tiwari 2010]
Cloning in Trichoderma reesei: gene lad1, recombinant expression of His-tagged enzyme in Escherichia coli strain BL21(DE3) [Singh 2014]; gene lad1, overexpression of His-tagged wild-type and mutant enzymes in Escherichia coli strain BL21(DE3) [Tiwari 2014]; recombinant expression of His-tagged enzyme in Escherichia coli strain BL21(DE3) [Patel 2017]
Purification in Trichoderma reesei: recombinant protein, expression in Escherichia coli [Pail 2004]; recombinant His-tagged enzyme from Escherichia coli strain BL21(DE3) [Singh 2014]; recombinant His-tagged wild-type and mutant enzymes from Escherichia coli strain BL21(DE3) [Tiwari 2014]; recombinant His-tagged enzyme from Escherichia coli strain BL21(DE3) by nickel affinity chromatography [Patel 2017]
Application in Trichoderma reesei: covalent immobilization of purified enzyme HjLAD onto glutaraldehyde-activated silicon oxide nanoparticles shows the a high immobilization efficiency of 94.7%, comparative characterization of free and immobilized enzyme HjLAD, including its thermostability and kinetic parameters, overview. Thermostability of immobilized enzyme is 14.2-fold higher than for free HjLAD, the t1/2 of HjLAD at 25°C is enhanced from 190 min (free) to 45 h (immobilized). The immobilized HjLAD retains 94% of its initial activity after 10 cycles. Immobilization efficiencies of HjLAD onto different supports, silicon oxide nanoparticles (4830HT) show the highest efficiency, method optimization, overview [Singh 2014]; synthesis (immobilization of HjLAD onto silicon oxide nanoparticles has the potential for use in the industrial production of rare sugars, e.g. L-xylulose, due to the thermostability and reusability of the immobilized enzyme) [Singh 2014]; synthesis (rare L-sugar L-xylulose is produced by the enzymatic oxidation of arabinitol to give a yield of approximately 86%) [Tiwari 2014]
Names used in Trichoderma reesei: HjLAD [Singh 2014, Patel 2017]; L-arabinitol dehydrogenase [Singh 2014]; Lad1 [Singh 2014, Patel 2017]; LAD [Tiwari 2014, Patel 2017]

Protein in Meyerozyma caribbica: A0A1B4XTS0 (pentose-fermenting strain isolated from an alcohol fermentation starter in Thailand) [Sukpipat 2016]; A0A1B4XTS0 (isolated from an alcohol fermentation starter in Thailand) [Sukpipat 2017]
Natural substrates and products in Meyerozyma caribbica: L-arabinitol + NAD+ -> L-xylulose + NADH + H+ [Sukpipat 2016]; xylitol + NAD+ <=> D-xylulose + NADH + H+ [Sukpipat 2017]
Substrates and products in Meyerozyma caribbica: the enzyme exhibits broad specificity to polyols, such as xylitol, D-sorbitol, ribitol (cf. EC 1.1.1.56), and L-arabitol. Xylitol is the preferred substrate, but native and recombinant enzyme McXDH exhibits relative activities toward L-arabinitol of approximately 20% that toward xylitol [Sukpipat 2016]; D-sorbitol + NAD+ <=> D-fructose + NADH + H+ [Sukpipat 2017]; L-arabitol + NAD+ <=> L-xylulose + NADH + H+ (about 20% activity compared to xylitol) [Sukpipat 2017]; the enzyme has L-arabitol dehydrogenase (LAD) activity and also exhibits broad specificity to polyols, such as xylitol, D-sorbitol, and ribitol. Xylitol is the preferred substrate (EC 1.1.1.9) [Sukpipat 2017]; ribitol + NAD+ <=> D-ribulose + NADH + H+ [Sukpipat 2017]; xylitol + NAD+ <=> D-xylulose + NADH + H+ (preferred substrates, reaction of EC 1.1.1.9) [Sukpipat 2017]; xylitol + NADP+ <=> D-xylulose + NADPH + H+ (very low activity with NADP+) [Sukpipat 2017]
Cofactors in Meyerozyma caribbica: NAD+ (preferred cofactor) [Sukpipat 2016]; NADP+ (low activity) [Sukpipat 2016]; NAD+ [Sukpipat 2017]; NADH [Sukpipat 2017]; NADP+ (poor activity) [Sukpipat 2017]
Metals and ions in Meyerozyma caribbica: Zn2+ (zinc metalloenzyme) [Sukpipat 2016]; Cu2+ (activates) [Sukpipat 2017]; Fe2+ (activates) [Sukpipat 2017]; after incubation with ZnSO4, ZnCl2, FeCl2, and CuCl2, 40, 37, 30, and 25%, respectively, of the activity of the metal-free enzyme is restored. Poorer effects by Fe3+, Cd2+, and Ca2+, while Ni2+, Mn2+, Co2+, Mg2+, K+, and Na+ do not exert restorative effects [Sukpipat 2017]; Zn2+ (required, the zinc ADH signature and conserved coenzyme binding motif are observed in the amino acid sequence of McXDH at positions 65-76 and 183-188 and are completely conserved among McXDH and XDHs from other yeasts and filamentous fungi) [Sukpipat 2017]
Inhibitors (-) in Meyerozyma caribbica: diphenylhydantoine (moderate inhibition) [Sukpipat 2017]; DTT (slight inhibition) [Sukpipat 2017]; EDTA (strong inhibition) [Sukpipat 2017]; EGTA (moderate inhibition) [Sukpipat 2017]; furfural (moderate inhibition) [Sukpipat 2017]; iodoacetamide (moderate inhibition) [Sukpipat 2017]; iodoacetic acid (strong inhibition) [Sukpipat 2017]; o-phenanthroline (strong inhibition) [Sukpipat 2017]; potassium ferricyanide (K4[Fe(CN)6], moderate inhibition) [Sukpipat 2017]; Sodium fluoride (moderate inhibition) [Sukpipat 2017]; Tiron (strong inhibition) [Sukpipat 2017]
KM in Meyerozyma caribbica: 31.1 mM for L-arabinitol (recombinant enzyme, pH 7.0, 30°C) [Sukpipat 2016]; 0.1 mM for NAD+ (pH 7.0, 30°C, recombinant enzyme, with xylitol) [Sukpipat 2017]; 0.11 mM for NAD+ (pH 7.0, 30°C, native enzyme, with xylitol) [Sukpipat 2017]; 7.28 mM for NADP+ (pH 7.0, 30°C, native enzyme, with xylitol) [Sukpipat 2017]; 15.8 mM for ribitol (pH 7.0, 30°C, native enzyme) [Sukpipat 2017]; 16 mM for xylitol (pH 7.0, 30°C, recombinant enzyme) [Sukpipat 2017]; 16.1 mM for xylitol (pH 7.0, 30°C, native enzyme) [Sukpipat 2017]; 21.2 mM for D-sorbitol (pH 7.0, 30°C, native enzyme) [Sukpipat 2017]; 31.1 mM for L-arabitol (pH 7.0, 30°C, native enzyme) [Sukpipat 2017]; 132 mM for L-arabitol (pH 7.0, 30°C, recombinant enzyme) [Sukpipat 2017]
kcat in Meyerozyma caribbica: 0.108 s-1 for L-arabinitol (recombinant enzyme, pH 7.0, 30°C) [Sukpipat 2016]; 3.27 s-1 for NADP+ (pH 7.0, 30°C, native enzyme, with xylitol) [Sukpipat 2017]; 3.35 s-1 for L-arabitol (pH 7.0, 30°C, native enzyme) [Sukpipat 2017]; 4.48 s-1 for ribitol (pH 7.0, 30°C, native enzyme) [Sukpipat 2017]; 8.28 s-1 for D-sorbitol (pH 7.0, 30°C, native enzyme) [Sukpipat 2017]; 18 s-1 for xylitol (pH 7.0, 30°C, native enzyme) [Sukpipat 2017]; 18.5 s-1 for NAD+ (pH 7.0, 30°C, native enzyme, with xylitol) [Sukpipat 2017]
kcat/KM in Meyerozyma caribbica: 0.11 mM-1 s-1 for L-arabitol (pH 7.0, 30°C, native enzyme) [Sukpipat 2017]; 0.28 mM-1 s-1 for ribitol (pH 7.0, 30°C, native enzyme) [Sukpipat 2017]; 0.39 mM-1 s-1 for D-sorbitol (pH 7.0, 30°C, native enzyme) [Sukpipat 2017]; 0.45 mM-1 s-1 for NADP+ (pH 7.0, 30°C, native enzyme, with xylitol) [Sukpipat 2017]; 1.12 mM-1 s-1 for xylitol (pH 7.0, 30°C, native enzyme) [Sukpipat 2017]; 168.18 mM-1 s-1 for NAD+ (pH 7.0, 30°C, native enzyme, with xylitol) [Sukpipat 2017]
Specific activity in Meyerozyma caribbica: 4.9 µmol/min/mg (purified native enzyme, pH 7.0, 40°C, substrates L-arabinitol and NAD+) [Sukpipat 2016]; 0.4 µmol/min/mg (about, purified recombinant enzyme, substrates L-arabitol and NAD+, pH 7.0, 30°C) [Sukpipat 2017]; 2 µmol/min/mg (purified recombinant enzyme, substrates xylitol and NAD+, pH 7.0, 30°C) [Sukpipat 2017]; 4.9 µmol/min/mg (purified native enzyme, substrates L-arabitol and NAD+, pH 7.0, 30°C) [Sukpipat 2017]
Function in Meyerozyma caribbica: evolution (the enzyme belongs to a medium-chain dehydrogenase/reductase (MDR) superfamily and a subfamily of polyol dehydrogenase, PDH) [Sukpipat 2016]; evolution (the enzyme belongs to the medium-chain dehydrogenase/reductase (MDR) superfamily and polyol dehydrogenase (PDH) subfamily. The enzyme contains the typical NAD+-binding motif GxGxxG of MDR family enzymes) [Sukpipat 2017]; physiological function (the organism catabolizes L-arabinose as well as D-glucose and D-xylose. The highest production amounts of ethanol from D-glucose, xylitol from D-xylose, and L-arabitol from L-arabinose were 0.45 g/g D-glucose, 0.60 g/g D-xylose, and 0.61 g/g L-arabinose with 21.7 g/l ethanol, 20.2 g/l xylitol, and 30.3 g/l L-arabitol, respectively. The enzyme has L-arabitol dehydrogenase (LAD) activity and also exhibits broad specificity to polyols, such as xylitol, D-sorbitol, ribitol, and L-arabitol. Xylitol is the preferred substrate) [Sukpipat 2017]
Source tissue in Meyerozyma caribbica: cell culture (strain 5XY2 catabolizes L-arabinose as well as D-glucose and D-xylose in fermentation) [Sukpipat 2016]
Subunits in Meyerozyma caribbica: homopentamer (5 * 39000, SDS-PAGE) [Sukpipat 2016, Sukpipat 2017]
Molecular weight in Meyerozyma caribbica: 39000 Da [Sukpipat 2016]; 195000 Da (native enzyme, gel filtration) [Sukpipat 2016]; 195000 Da (gel filtration) [Sukpipat 2017]
pH optimum in Meyerozyma caribbica: 9 (recombinant enzyme) [Sukpipat 2016]; 9.5 (native enzyme) [Sukpipat 2016]; 9.5 [Sukpipat 2017]
pH range in Meyerozyma caribbica: 4-11 (activity range, inactive above or below) [Sukpipat 2016]
Temperature optimum in Meyerozyma caribbica: 40 °C [Sukpipat 2016, Sukpipat 2017]
Temperature range in Meyerozyma caribbica: 10-55 °C (activity range, inactive at 60°C) [Sukpipat 2016]
Thermal stability in Meyerozyma caribbica: 45-60 °C (the enzyme partially loses its activity at 45-55°C and completely loses activity at temperatures greater than 60°C. McXDH exhibits activities of approximately 81% and 51% at 30°C and 35°C after 30 min incubation) [Sukpipat 2017]
Cloning in Meyerozyma caribbica: gene xyl2, DNA and amino acid sequence determination and analysis, cloning in Escherichia coli strain JM109, recombinant expression of His-tagged enzyme in Escherichia coli strain BL21(DE3) [Sukpipat 2016]; gene xyl2, DNA and amino acid sequence determination and analysis, sequence comparisons, recombinant expression of N-terminally His-tagged enzyme in Escherichia coli strain BL21(DE3) [Sukpipat 2017]
Purification in Meyerozyma caribbica: native enzyme by ammonium sulfate fractionation, anion exchange chromatography, hydrophobic interation chromatography, and another different step of anion exchange chromatography, followed by gel filtration. Recombinant His-tagged enzyme from Escherichia coli strain BL21(DE3) by nickel affinity and anion exchange chromatography [Sukpipat 2016]; native enzyme by dialysis, anion exchange chromatography, ammoniuim sulfate fractionation, hydrophobic interaction chromatography, again dialysis and another different step off anion exchange chromatography, dialysis, and gel filtration, followed by repeating the last anion exchange chromatographic step. Recombinant His-tagged enzyme from Escherichia coli strain BL21(DE3) by nickel affinity chromatography, dialysis, and anion exchange chromatography [Sukpipat 2017]
Names used in Meyerozyma caribbica: L-arabitol dehydrogenase [Sukpipat 2016, Sukpipat 2017]; LAD [Sukpipat 2016, Sukpipat 2017]; XYL2 [Sukpipat 2016, Sukpipat 2017]; see also EC 1.1.1.9 [Sukpipat 2017]

Protein in Neurospora crassa: studied in [Sullivan 2007]; ard-1 (Q7SI09) [Bae 2010]
Substrates and products in Neurospora crassa: adonitol + NAD+ -> ? + NADH [Sullivan 2007]; L-arabinitol + NAD+ -> L-xylulose + NADH + H+ [Sullivan 2007, Bae 2010]; no substrate: D-mannitol, D-arabinitol, D-sorbitol [Sullivan 2007]; Xylitol + NAD+ -> ? [Sullivan 2007]; adonitol + NAD+ -> ? + NADH + H+ [Bae 2010]; L-arabinitol + NADP+ -> L-xylulose + NADPH + H+ (no activity with cofactor NADP+ for wild-type) [Bae 2010]; no substrate: D-arabinitol. The promiscuity of LAD towards different substrates is restricted to five-carbon sugars, and no activity is observed towards either D-sorbitol or D-mannitol [Bae 2010]; xylitol + NAD+ -> D-xylulose + NADH + H+ [Bae 2010]
Cofactors in Neurospora crassa: NAD+ (strong preference for NAD+) [Sullivan 2007]; NADH [Sullivan 2007]; NADP+ (very low yet detectable activity with NADP+, strong preference for NAD+) [Sullivan 2007]; NADPH [Sullivan 2007]; NAD+ (electron density corresponding to the bound NAD+ cofactor is observed within the smaller nucleotide-binding domain, along a crevice between the two domains. The adenine ring is nestled in a shallow pocket created by numerous hydrophobic residues, including Ile212, Val232, Thr260, and Val262. The nicotinamide is adjacent to the catalytic zinc ion, where it is poised for hydride transfer to the C2 atom of the substrate) [Bae 2010]
Metals and ions in Neurospora crassa: Zn2+ (two ions per subunit) [Sullivan 2007]; Zn2+ (a structural zinc ion is situated at a loop region located adjacent to the catalytic domain, where it is ligated by enzyme residues Cys108, Cys111, Cys114, and Cys122. The catalytically requisite zinc ion constitutes the second metal found in each monomer of LAD. This metal is coordinated by residues Cys53, His78, and Glu79, with a water molecule completing a near-tetrahedral coordination sphere) [Bae 2010]
KM in Neurospora crassa: 18 mM for L-arabinitol (pH 8.0, 25°C) [Sullivan 2007]; 35 mM for adonitol (pH 8.0, 25°C) [Sullivan 2007]; 174 mM for NAD+ (pH 8.0, 25°C) [Sullivan 2007]; 290 mM for xylitol (pH 8.0, 25°C) [Sullivan 2007]; 0.14 mM for NAD+ (wild-type, pH 8.0, 25°C) [Bae 2010]; 0.48 mM for NADP+ (mutant D211S/I212R, pH 8.0, 25°C) [Bae 2010]; 0.55 mM for NADP+ (mutant D211S/I212R/S348T, pH 8.0, 25°C) [Bae 2010]; 1.45 mM for NADP+ (mutant D211S/I212R/D213N, pH 8.0, 25°C) [Bae 2010]; 2.9 mM for NAD+ (mutant D211S, pH 8.0, 25°C) [Bae 2010]; 3.6 mM for NAD+ (mutant D211S/I212R, pH 8.0, 25°C) [Bae 2010]; 5 mM for NADP+ (or above, mutant D211S, pH 8.0, 25°C) [Bae 2010]; 5 mM for NAD+ (or above, mutant D211S/I212R/D213N, pH 8.0, 25°C) [Bae 2010]; 5 mM for NAD+ (or above, mutant D211S/I212R/S348T, pH 8.0, 25°C) [Bae 2010]; 8 mM for NADP+ (or above, wild-type, pH 8.0, 25°C) [Bae 2010]
kcat in Neurospora crassa: 15 s-1 for xylitol (pH 8.0, 25°C) [Sullivan 2007]; 18 s-1 for adonitol (pH 8.0, 25°C) [Sullivan 2007]; 20.1 s-1 for NAD+ (pH 8.0, 25°C) [Sullivan 2007]; 20.2 s-1 for L-arabinitol (pH 8.0, 25°C) [Sullivan 2007]; 3.18 s-1 for NAD+ (mutant D211S/I212R, pH 8.0, 25°C) [Bae 2010]; 8.23 s-1 for NADP+ (mutant D211S/I212R, pH 8.0, 25°C) [Bae 2010]; 8.58 s-1 for NAD+ (mutant D211S, pH 8.0, 25°C) [Bae 2010]; 10.83 s-1 for NAD+ (wild-type, pH 8.0, 25°C) [Bae 2010]; 11.9 s-1 for NADP+ (mutant D211S/I212R/D213N, pH 8.0, 25°C) [Bae 2010]; 20.16 s-1 for NADP+ (mutant D211S/I212R/S348T, pH 8.0, 25°C) [Bae 2010]
kcat/KM in Neurospora crassa: 0.88 mM-1 s-1 for NAD+ (mutant D211S/I212R, pH 8.0, 25°C) [Bae 2010]; 2.92 mM-1 s-1 for NAD+ (mutant D211S, pH 8.0, 25°C) [Bae 2010]; 8.27 mM-1 s-1 for NADP+ (mutant D211S/I212R/D213N, pH 8.0, 25°C) [Bae 2010]; 17.17 mM-1 s-1 for NADP+ (mutant D211S/I212R, pH 8.0, 25°C) [Bae 2010]; 36.6 mM-1 s-1 for NADP+ (mutant D211S/I212R/S348T, pH 8.0, 25°C) [Bae 2010]; 79 mM-1 s-1 for NAD+ (wild-type, pH 8.0, 25°C) [Bae 2010]
Variants in Neurospora crassa: D211S (strong decrease in activity) [Bae 2010]; D211S/I212R (strong decrease in activity, increase in activity with cofactor NADP+) [Bae 2010]; D211S/I212R/D213N (strong decrease in activity, increase in activity with cofactor NADP+) [Bae 2010]; D211S/I212R/S348T (strong decrease in activity, increase in activity with cofactor NADP+) [Bae 2010]
Subunits in Neurospora crassa: tetramer (4 * 39000, SDS-PAGE, 4 * 39600, calculated) [Sullivan 2007]
Molecular weight in Neurospora crassa: 39000 Da (4 * 39000, SDS-PAGE, 4 * 39600, calculated) [Sullivan 2007]; 39600 Da (4 * 39000, SDS-PAGE, 4 * 39600, calculated) [Sullivan 2007]; 152000 Da (gel filtration) [Sullivan 2007]
pH optimum in Neurospora crassa: 9.5 [Sullivan 2007]
pH range in Neurospora crassa: 8-10.5 (more than 60% of maximal activity within) [Sullivan 2007]
Temperature optimum in Neurospora crassa: 45-55 °C [Sullivan 2007]
Thermal stability in Neurospora crassa: 45 °C (4 h, more than 60% residual activity) [Sullivan 2007]; 50 °C (half-life 45 min) [Sullivan 2007]
Storage in Neurospora crassa: 22°C, stable for more than 1 month [Sullivan 2007]; 4°C, stable for several months [Sullivan 2007]
Crystal structure in Neurospora crassa: molecular replacement method using the coordinates of human sorbitol dehydrogenase, PDB ID 1PL8. Each monomer contains a bidomain architecture composed of a large catalytic domain of residues Ala5 through Val167, and residues Arg308 through Leu362, and a smaller cofactor-binding domain with residues Ala168 through Tyr307, with a large cleft separating the two domains [Bae 2010]
Cloning in Neurospora crassa: expression in Escherichia coli [Sullivan 2007]
Purification in Neurospora crassa: recombinant protein [Sullivan 2007]
Application in Neurospora crassa: analysis (enzymatic cycling assay for nicotinic acid adenine dinucleotide phosphate) [Sullivan 2007]

Protein in Aspergillus niger: studied in [Witteveen 1989, de Groot 2005]; ladA (A2QAC0) [Rutten 2009, Kim 2010]
Natural substrates and products in Aspergillus niger: L-arabinitol + NAD+ -> L-xylulose + NADH + H+ [Witteveen 1989]; L-arabinitol + NAD+ <=> L-xylulose + NADH + H+ (enzyme of the L-arabinose catabolic pathway) [de Groot 2005]
Substrates and products in Aspergillus niger: L-arabinitol + NAD+ <=> L-xylulose + NADH + H+ [de Groot 2005]; D-sorbitol + NAD+ -> D-fructose + NADH + H+ [Rutten 2009]; D-sorbitol + NAD+ -> ? + NADH + H+ (wild-type shows no activity on D-sorbitol, whereas mutant Y318F does) [Rutten 2009]; L-arabinitol + NAD+ -> L-xylulose + NADH + H+ [Rutten 2009, Kim 2010]; L-arabitol + NAD+ -> L-xylulose + NADH + H+ [Rutten 2009]; Y318 of LadA contributes significantly to the substrate specificity difference between LAD and xylitol dehydrogenase/D-sorbitol dehydrogenase [Rutten 2009]; xylitol + NAD+ -> D-xylulose + NADH + H+ [Rutten 2009]
Cofactors in Aspergillus niger: NAD+ [de Groot 2005, Rutten 2009, Kim 2010]; NADH [de Groot 2005]; no activity with NADP+ [Kim 2010]
KM in Aspergillus niger: 0.008 mM for NADH (30°C, pH 9.6) [de Groot 2005]; 0.05 mM for NAD+ (30°C, pH 9.6) [de Groot 2005]; 5 mM for L-xylulose (30°C, pH 9.6) [de Groot 2005]; 8-9 mM for L-arabinitol (30°C, pH 9.6) [de Groot 2005]; 0.056 mM for L-arabitol (wild-type) [Rutten 2009]; 0.056 mM for L-arabinitol (wild-type, pH 9.6, 20°C) [Rutten 2009]; 0.078 mM for L-arabitol (mutant Y318F) [Rutten 2009]; 0.078 mM for L-arabinitol (mutant Y318F, pH 9.6, 20°C) [Rutten 2009]; 0.218 mM for xylitol (mutant Y318F) [Rutten 2009]; 0.218 mM for xylitol (mutant Y318F, pH 9.6, 20°C) [Rutten 2009]; 0.25 mM for xylitol (wild-type) [Rutten 2009]; 0.25 mM for xylitol (wild-type, pH 9.6, 20°C) [Rutten 2009]; 0.868 mM for D-sorbitol (mutant Y318F, pH 9.6, 20°C) [Rutten 2009]; 4.12 mM for D-sorbitol (wild-type, pH 9.6, 20°C) [Rutten 2009]; 4.122 mM for D-sorbitol (wild-type) [Rutten 2009]; 4.868 mM for D-sorbitol (mutant Y318F) [Rutten 2009]; 0.2 mM for NAD+ (pH 7.0, 22°C) [Kim 2010]; 25 mM for L-arabinitol (pH 7.0, 22°C) [Kim 2010]
kcat in Aspergillus niger: 13.48 s-1 for D-sorbitol (wild-type, pH 9.6, 20°C) [Rutten 2009]; 13.88 s-1 for D-sorbitol (mutant Y318F, pH 9.6, 20°C) [Rutten 2009]; 14.4 s-1 for L-arabinitol (wild-type, pH 9.6, 20°C) [Rutten 2009]; 19.67 s-1 for xylitol (wild-type, pH 9.6, 20°C) [Rutten 2009]; 30 s-1 for L-arabinitol (mutant Y318F, pH 9.6, 20°C) [Rutten 2009]; 36.8 s-1 for xylitol (mutant Y318F, pH 9.6, 20°C) [Rutten 2009]; 809 s-1 for D-sorbitol (wild-type) [Rutten 2009]; 833 s-1 for D-sorbitol (mutant Y318F) [Rutten 2009]; 863 s-1 for L-arabitol (wild-type) [Rutten 2009]; 1180 s-1 for xylitol (wild-type) [Rutten 2009]; 1800 s-1 for L-arabitol (mutant Y318F) [Rutten 2009]; 2208 s-1 for xylitol (mutant Y318F) [Rutten 2009]; 8.23 s-1 for NAD+ (pH 7.0, 22°C) [Kim 2010]; 8.45 s-1 for L-arabinitol (pH 7.0, 22°C) [Kim 2010]
kcat/KM in Aspergillus niger: 0.338 mM-1 s-1 for L-arabinitol (pH 7.0, 22°C) [Kim 2010]; 41.17 mM-1 s-1 for NAD+ (pH 7.0, 22°C) [Kim 2010]
Specific activity in Aspergillus niger: 11.7 µmol/min/mg (pH 7.0, 22°C) [Kim 2010]
Variants in Aspergillus niger: M70F (almost complete loss of activity) [Rutten 2009]; M70F (results in a nearly complete enzyme inactivation) [Rutten 2009]; Y318F (results in a significant increase in affinity for D-sorbitol, xylitol and L-arabitol) [Rutten 2009]; Y318F (increased activity for L-arabinitol and xylitol, increased affinity for D-sorbitol) [Rutten 2009]; D213S/I214R (significantly higher preference for NADP+ over NAD+) [Kim 2010]
Temperature optimum in Aspergillus niger: 45 °C [Kim 2010]
Storage in Aspergillus niger: -70°C, stable during storage for at least 2 years [de Groot 2005]; 4°C, stable during storage for months [de Groot 2005]
Crystal structure in Aspergillus niger: modelling of LadA on human SDH identifies residues M70 and Y318 in LadA, that may explain the absence of activity on D-sorbitol [Rutten 2009]
Cloning in Aspergillus niger: derivatives of the expression vector pQE32 containing wild-type and mutated versions of ladA transformed to Escherichia coli M13 cells [Rutten 2009]
Purification in Aspergillus niger: partial [de Groot 2005]; recombinant proteins purified using Ni-agarose [Rutten 2009]
Names used in Aspergillus niger: L-arabitol dehydrogenase [Rutten 2009]; LAD [Rutten 2009]

References:
[Witteveen 1989] Witteveen, C.F.B.; Busink, R.; Van de Vondervoort, P.; Dijkema, C.; Swart, K.; Visser, J. L-Arabinose and D-xylose catabolism in Aspergillus niger (1989), J. Gen. Microbiol., 135, 2163-2171.
[Seiboth 2003] Seiboth, B.; Hartl, L.; Pail, M.; Kubicek, C.P. D-xylose metabolism in Hypocrea jecorina: loss of the xylitol dehydrogenase step can be partially compensated for by lad1-encoded L-arabinitol-4-dehydrogenase (2003), Eukaryot. Cell, 2, 867-875.
[Pail 2004] Pail, M.; Peterbauer, T.; Seiboth, B.; Hametner, C.; Druzhinina, I.; Kubicek, C.P. The metabolic role and evolution of L-arabinitol 4-dehydrogenase of Hypocrea jecorina (2004), Eur. J. Biochem., 271, 1864-1872.
[de Groot 2005] de Groot, M.J.; Prathumpai, W.; Visser, J.; Ruijter, G.J. Metabolic control analysis of Aspergillus niger L-arabinose catabolism (2005), Biotechnol. Prog., 21, 1610-1616.
[Sullivan 2007] Sullivan, R.; Zhao, H. Cloning, characterization, and mutational analysis of a highly active and stable L-arabinitol 4-dehydrogenase from Neurospora crassa (2007), Appl. Microbiol. Biotechnol., 77, 845-852.
[Rutten 2009] Rutten, L.; Ribot, C.; Trejo-Aguilar, B.; Woesten, H.A.; de Vries, R.P. A single amino acid change (Y318F) in the L-arabitol dehydrogenase (LadA) from Aspergillus niger results in a significant increase in affinity for D-sorbitol (2009), BMC Microbiol., 9, 166.
[Kim 2010] Kim, B.; Sullivan, R.P.; Zhao, H. Cloning, characterization, and engineering of fungal L-arabinitol dehydrogenases (2010), Appl. Microbiol. Biotechnol., 87, 1407-1414.
[Akel 2009] Akel, E.; Metz, B.; Seiboth, B.; Kubicek, C.P. Molecular regulation of arabinan and L-arabinose metabolism in Hypocrea jecorina (Trichoderma reesei) (2009), Eukaryot. Cell, 8, 1837-1844.
[Bae 2010] Bae, B.; Sullivan, R.P.; Zhao, H.; Nair, S.K. Structure and engineering of L-arabinitol 4-dehydrogenase from Neurospora crassa (2010), J. Mol. Biol., 402, 230-240.
[Tiwari 2010] Tiwari, M.; Lee, J.K. Molecular modeling studies of L-arabinitol 4-dehydrogenase of Hypocrea jecorina: its binding interactions with substrate and cofactor (2010), J. Mol. Graph. Model., 28, 707-713.
[Sukpipat 2016] Sukpipat, W.; Komeda, H.; Prasertsan, P.; Asano, Y. Purification and characterization of xylitol dehydrogenase with L-arabitol dehydrogenase activity from the newly isolated pentose-fermenting yeast Meyerozyma caribbica 5XY2 (2016), J. Biosci. Bioeng., 123, 20-27.
[Singh 2014] Singh, R.K.; Tiwari, M.K.; Singh, R.; Haw, J.R.; Lee, J.K. Immobilization of L-arabinitol dehydrogenase on aldehyde-functionalized silicon oxide nanoparticles for L-xylulose production (2014), Appl. Microbiol. Biotechnol., 98, 1095-1104.
[Tiwari 2014] Tiwari, M.K.; Singh, R.K.; Gao, H.; Kim, T.; Chang, S.; Kim, H.S.; Lee, J.K. pH-rate profiles of L-arabinitol 4-dehydrogenase from Hypocrea jecorina and its application in L-xylulose production (2014), Bioorg. Med. Chem. Lett., 24, 173-176.
[Sukpipat 2017] Sukpipat, W.; Komeda, H.; Prasertsan, P.; Asano, Y. Purification and characterization of xylitol dehydrogenase with L-arabitol dehydrogenase activity from the newly isolated pentose-fermenting yeast Meyerozyma caribbica 5XY2 (2017), J. Biosci. Bioeng., 123, 20-27 .
[Patel 2017] Patel, S.; Otari, S.; Chan Kang, Y.; Lee, J. Protein-inorganic hybrid system for efficient his-tagged enzymes immobilization and its application in l-xylulose production (2017), RSC Adv., 7, 3488-3494 .